Reaction: NADPH + O2 + Fimasartan <-> H2O + NADP+ + BR-A-557 (SABIO-RK)

Homo sapiens: unspecific monooxygenase (EC 1.14.14.1), CYP3A4 (P08684). Source: Role of cytochrome P450 enzymes in fimasartan metabolism in vitro (PMID 29596975).
  NADPH + Fimasartan + O2 => BR-A-557 + NADP+ + H2O; rate law Michaelis-Menten; recombinant; pH 7.4, 37 °C; kcat/Km(Fimasartan) 800 M^-1 s^-1, concentration(Fimasartan) 0 to 0.000729 M, Km(Fimasartan) 4.51e-05 M, kcat 0.035 s^-1, concentration(unknown compound) 5e-08 M
Homo sapiens: unspecific monooxygenase (EC 1.14.14.1), CYP3A5 (P20815). Source: Role of cytochrome P450 enzymes in fimasartan metabolism in vitro (PMID 29596975).
  O2 + Fimasartan + NADPH => NADP+ + H2O + BR-A-557; rate law Michaelis-Menten; recombinant; pH 7.4, 37 °C; concentration(unknown compound) 5e-08 M, Km(Fimasartan) 0.000193 M, kcat 0.04667 s^-1, kcat/Km(Fimasartan) 250 M^-1 s^-1, concentration(Fimasartan) 0 to 0.000729 M